MNXR110421: R06651

Reaction: tetrangulol (MNXM5307) = 8-O-methyltetrangulol (MNXM6980)
Not balanced or not checked.
Compounds:
- tetrangulol (MNXM5307; chebi:32212), C19H12O4, charge 0, SMILES CC1=CC2=CC=C3C(=O)C4=C(O)C=CC=C4C(=O)C3=C2C(O)=C1
- 8-O-methyltetrangulol (MNXM6980; chebi:31145), C20H14O4, charge 0, SMILES COC1=C2C(=O)C3=CC=C4C=C(C)C=C(O)C4=C3C(=O)C2=CC=C1

The same reaction in each source database:
- KEGG R06651: Tetrangulol <=> 8-O-Methyltetrangulol
- ModelSEED rxn04486 (R06651): Tetrangulol = 8-O-Methyltetrangulol
